Gpbar1 (MGI:MGI:2653863)
Organism: Mus musculus
Type: Gene Ontology causal activity model

Annotated activities:
- Gpbar1 has G protein-coupled receptor activity [sequence orthology: PMID 12419312]